lysine-specific [histone H3] demethylase (EC 1.14.11.27): catalytic mechanism

Jumonji Domain protein 2A (JMJD2A or lysine-specific demethylase 4A, KDM4A) is a 2-oxoglutarate dependent oxygenase which catalyses the hydroxylation of methyl groups present on lysine residues within histone protein 3, utilising a Fe(II) dependent redox reaction, with spontaneous deformylation to produce the demethylated lysine and formaldehyde. The enzyme catalyses the removal of methyl groups specifically from lysine residues K9 and K36. JMJD2A has been shown to be over-expressed relative to normal physiological levels in several cancers, and is of interest for its influence over epigenetic factors associated with cancer progression. The enzyme substrate specificity is determined by amino acids within the JMJD2A active site, and also the flexibility of residues positioned around the reactive lysine in the peptide backbone. The enzyme is most active with the tri-methyl substrate. Each of the three methyl groups binds in a discrete pocket, restricting rotation around the functional group and demethylation proceeds rapidly. In the presence of two methyl groups, the functional groups can flip between a more reactive and less reactive pocket, one which binds methyl groups weakly, but closer to the reactive Fe(II), and vice versa. JMJD2A is not active towards the mono-methyl lysine substrate. The single methyl group stays bound to the less reactive pocket, and cannot be demethylated.
Reference protein: Lysine-specific demethylase 4A, KDM4A (O75164) of Homo sapiens (Human)
Reaction: dioxygen (CHEBI:15379) + 2-oxoglutarate(2-) (CHEBI:16810) + N(6)-methyl-L-lysinium residue (CHEBI:61929) => succinate(2-) (CHEBI:30031) + formaldehyde (CHEBI:16842) + L-lysinium residue (CHEBI:29969) + carbon dioxide (CHEBI:16526)

Mechanism proposal 1 (rating 3 of 3): JmjC domain histone demethylases catalyse hydroxylation of the theta methyl groups, forming an unstable hemiaminal intermediate that spontaneously decomposes to product formaldehyde and the demethylated lysine, in addition to the alpha-ketoglutarate cofactor derived products, carbon dioxide and succinate.
Step 1. Fe(II) donates a single electron to the dioxygen molecule, forming a covalent bond between dioxygen and the resulting Fe(III).
Step 2. Fe(III) donates a single electron to the bound peroxo group. The terminal oxygen of the peroxo group attacks the carbonyl carbon of the 2-oxoglutarate cofactor in a nucleophilic addition.
Step 3. Carbon dioxide is eliminated from the intermediate to form succinate and an iron-bound oxo anion. Succinate is thought to decoordinate from the active site prior to hydroxylation [PMID:21555854]. Stopped-flow absorption and freeze-quench Mossbauer experiments have suggested the Fe centre to hold a highly oxidising (IV) intermediate state.
Step 4. The iron-bound oxygen donates an electron to the Fe(IV) centre and abstracts a proton from the lysine-methyl group, forming a carbon radical centre. The active site residues are important for determining the substrate selectivity, both in terms of peptide backbone recognition and methylation state. JMJD2A is more active with tri- rather than di-methylated substrate, and inactive in the presence of mono-methylated lysine peptides [PMID:21966346, PMID:17589523].
Step 5. The carbon radical initiates a homolytic substitution which forms the 1-hydroxy-2-amino-lysine product and results in a single electron transfer to the Fe(III) centre.
Step 6. The hydroxy-methyl lysine decomposes outside of the active site to produce formaldehyde and the demethylated histone lysine residue.
Chemical components: unimolecular elimination by the conjugate base, intermediate collapse, decarboxylation, radical termination, intermediate terminated, electron transfer, radical formation, cofactor used, hydrogen transfer, decoordination from a metal ion, intermediate formation, reaction occurs outside the enzyme, bimolecular homolytic addition, bimolecular nucleophilic addition, native state of cofactor regenerated, overall product formed, bimolecular homolytic substitution, coordination to a metal ion, native state of enzyme is not regenerated, redox reaction, overall reactant used
References: Histone demethylation by a family of JmjC domain-containing proteins (PMID:16362057); Structural Insights into Histone Demethylation by JMJD2 Family Members (PMID:16677698); The oncometabolite 2-hydroxyglutarate inhibits histone lysine demethylases (PMID:21460794); Crystal structures of histone demethylase JMJD2A reveal basis for substrate specificity (PMID:17589501); Chemical Biology of Lysine Demethylases (PMID:21966346); Specificity and mechanism of JMJD2A, a trimethyllysine-specific histone demethylase (PMID:17589523); The histone trimethyllysine demethylase JMJD2A promotes cardiac hypertrophy in response to hypertrophic stimuli in mice (PMID:21555854); Oxidation by 2-oxoglutarate oxygenases: non-haem iron systems in catalysis and signalling (PMID:15901537); Structure–function relationships of human JmjC oxygenases—demethylases versus hydroxylases (PMID:27309310); Studies on the catalytic domains of multiple JmjC oxygenases using peptide substrates (PMID:25625844)

Catalytic residues:
- His276 (His276 in PDB 2ybp chain A, CATH 2.60.120.650): metal ligand
- Ser288 (Ser288 in PDB 2ybp chain A, CATH 2.60.120.650): hydrogen bond donor, steric role
- Gly170 (Gly170 in PDB 2ybp chain A, CATH 2.60.120.650), main-C: hydrogen bond acceptor, steric role
- Tyr177 (Tyr177 in PDB 2ybp chain A, CATH 2.60.120.650): hydrogen bond donor, steric role
- Glu190 (Glu190 in PDB 2ybp chain A, CATH 2.60.120.650): attractive charge-charge interaction, hydrogen bond acceptor, metal ligand, steric role
- His188 (His188 in PDB 2ybp chain A, CATH 2.60.120.650): metal ligand
